Organism: Homo sapiens

Regulation collected from pathway and interaction resources:
AR (Androgen receptor) regulates transcription of [this gene product] [HTRIdb; PMID 20610535]
CEBPB (CCAAT/enhancer-binding protein beta) induces transcription of [this gene product] [ORegAnno, DoRothEA confidence D; PMID 15755877]
SP1 (Transcription factor Sp1) induces transcription of [this gene product] [ExTRI, NTNU.Curated, TRRUST, DoRothEA confidence D; PMID 19148275]
ZNF202 (Zinc finger protein 202) represses transcription of [this gene product] [ExTRI, NTNU.Curated, TRRUST, DoRothEA confidence D; PMID 19148275]
hsa-miR-26a-5p targets the mRNA of [this gene product] [miRTarBase; PMID 24517338]

Intercellular roles and location: intracellular, transmembrane

Target: AMACR
Identifier: Q9UHK6
Protein name: Alpha-methylacyl-CoA racemase